Pathway figure: Interaction network among the key genes, enzymes, pathways, and metabolites
Paper: Network Pharmacology and Metabolomics Reveal Anti-Ferroptotic Effects of Curcumin in Acute Kidney Injury. Xi Liu, et al. Drug Des Devel Ther. 2024;18(NA). PMC11669278, F7
Candidate Homo sapiens genes, from OCR of the figure and alias matching: GOT2, GGT1, AGXT2, GPT, GPT2, AGXT, ACY1, AARS2, NAGS, KLK2, KLK1, TPH1, ASNS, NADSYN1, GLUL, PPAT, CAD, GMPS, GFPT2, GFPT1, BCHE, CHKA, CHKB, MAOB, MAOA, PLD1, AOC2, AASDHPPT, PLD2, CHAT, PHOSPHO1

Caption: The interaction network among the key genes, enzymes, pathways, and metabolites. Red hexagons: active compounds; Grey diamonds: reactions; Green rectangles: proteins; Purple circles: genes. The key genes, proteins and metabolites were enlarged for emphasis. The red background highlights the significantly regulated in both the pairwise comparisons of the folic acid (FA) versus control (Con) and curcumin (Cur) versus FA groups in the metabolomics study
